EC 4.1.3.30, methylisocitrate lyase (SABIO-RK enzyme)
Other names: (2S,3R)-3-hydroxybutane-1,2,3-tricarboxylate pyruvate-lyase (succinate-forming); 2-methylisocitrate lyase; MICL; (2S,3R)-3-hydroxybutane-1,2,3-tricarboxylate pyruvate-lyase
Class: Lyases > Carbon-carbon lyases > Oxo-acid-lyases

Reactions measured:
- (2S,3R)-3-Hydroxybutane-1,2,3-tricarboxylate <-> Pyruvate + Succinate